1,6-anhydro-N-acetylmuramate degradation in Shewanella baltica (strain OS223)

Class: Amino-sugar metabolism

Member: Anhydro-N-acetylmuramic acid kinase, gene anmK (Sbal223_3145), UniProt B8EBT5, EC 2.7.1.170
  1,6-anhydro-N-acetyl-beta-muramate + ATP + H2O = N-acetyl-D-muramate 6-phosphate + ADP + H(+) [RHEA:24952]
  Function: Catalyzes the specific phosphorylation of 1,6-anhydro-N-acetylmuramic acid (anhMurNAc) with the simultaneous cleavage of the 1,6-anhydro ring, generating MurNAc-6-P. Is required for the utilization of anhMurNAc either imported from the medium or derived from its own cell wall murein, and thus plays a role in cell wall recycling.
  Evidence for the pathway: by sequence model
